# PLK4
Organism: Homo sapiens
Identifier: O00444
Protein name: Serine/threonine-protein kinase PLK4

Regulation collected from pathway and interaction resources:
- PLK4 (Serine/threonine-protein kinase PLK4) activates PLK4 [DIP, HINT, HPRD, IntAct, PhosphoSite, SIGNOR, iPTMnet; PMID 24997597, 28202467, 31672968, 16189514, 25416956, 27107012, 20032307, 21985771, 26101219]
- CDK1 (Cyclin-dependent kinase 1) acts on PLK4 [ACSN, Wang; PMID 12124778, 15279786, 15917306, 17303408, 17660363, 18590585, 19652693, 7575488]
- TEC (Tyrosine-protein kinase Tec) acts on PLK4 [HPRD, Sparser; PMID 11489907, 34637843]
- Signalling regulators without a cited paper, each inhibits PLK4: TP53 [Wang]
- E2F4 (Transcription factor E2F4) represses transcription of PLK4 [DoRothEA-A, ENCODE-proximal, ExTRI, HTRIdb, NTNU.Curated, PAZAR, TRRUST, DoRothEA confidence A; PMID 17531812, 24071582]
- CREB1 (Cyclic AMP-responsive element-binding protein 1) represses transcription of PLK4 [ExTRI, NTNU.Curated; PMID 15967108]
- E2F1 (Transcription factor E2F1) induces transcription of PLK4 [ARACNe-GTEx, ExTRI, JASPAR, NTNU.Curated, TFactS, DoRothEA confidence A; PMID 18439978]
- E2F2 (Transcription factor E2F2) induces transcription of PLK4 [ARACNe-GTEx, TFactS, DoRothEA confidence A; PMID 18439978]
- SP1 (Transcription factor Sp1) represses transcription of PLK4 [ExTRI, NTNU.Curated; PMID 15967108]
- TP53 (Cellular tumor antigen p53) represses transcription of PLK4 [ExTRI, NTNU.Curated; PMID 15967108]
- hsa-miR-126 targets the mRNA of PLK4 [miRTarBase; PMID 33416109]
- hsa-miR-654-3p targets the mRNA of PLK4 [miRTarBase; PMID 32884289]
- Small molecules without a cited paper, each acts on PLK4: 216239, 25141092, 3062316 [CancerDrugsDB]
- Phosphorylation at Ser22 by PLK4 [PhosphoSite]
- Phosphorylation at Thr170 by PLK4 [PhosphoSite, RLIMS-P; PMID 26101219, 27911707]
- Phosphorylation at Tyr177 by PLK4 [PhosphoSite]
- Phosphorylation at Ser305 by PLK4 [PhosphoSite, RLIMS-P, SIGNOR; PMID 20032307, 20920249, 25174401, 27796307]
- Binding partners, no direction known: BTRC [HINT, IntAct; PMID 25503564, 26871637]; CEP152 [DIP, HINT, IntAct, Wang; PMID 20852615, 21059844, 24997597, 26188084, 26496610]; CEP192 [DIP, HINT, IntAct; PMID 24997597, 26188084, 32433990]; FOXO6 [KEGG]

Intercellular roles and location: intracellular, receptor